Possible paths for apoptosis

Organism: Plasmodium falciparum 3D7
Source: Malaria Parasite Metabolic Pathways (MPMP)

Roles in the map and the genes that fill them:
- adenylate translocator: PF3D7_1037300 (ADP, ATP carrier protein 1, aac1)
- AIF: PF3D7_0720400 (ferrodoxin reductase-like protein)
- Apaf-1: PF3D7_0826700 (receptor for activated c kinase)
- Apoptosis-related protein: PF3D7_0909300 (apoptosis-related protein)
- bax inhibitor 1, putative: PF3D7_1248500; PF3D7_1459800
- Citrate synthase: PF3D7_0609200 (citrate synthase-like protein, putative)
- Citrate synthase: PF3D7_1022500 (citrate synthase, mitochondrial, putative)
- Cytochrome c: PF3D7_1404100 (cytochrome c, putative)
- DAPK: PF3D7_1123100 (calcium-dependent protein kinase 7)
- DDI1: PF3D7_1409300 (DNA damage-inducible protein 1)
- Dnm1: PF3D7_1037500 (dynamin-like protein)
- dynamin-like protein, putative Dyn3: PF3D7_1218500 (dynamin-like protein, putative)
- Fis1: PF3D7_1325600 (mitochondrial fission 1 protein, putative)
- kelch: PF3D7_1213400 (kelch domain-containing protein, putative)
- kelch domain-containing protein, putative: PF3D7_1131600
- kelch protein: PF3D7_1022600 (kelch protein K10)
- Kelch protein: PF3D7_1468100 (MORC family protein)
- kelch protein K13: PF3D7_1343700
- Metacaspase: PF3D7_1354800 (metacaspase 1)
- metacaspase: PF3D7_1416200 (metacaspase-3, putative)
- P1 nuclease: PF3D7_0908000 (plasma membrane protein 1, putative)
- PDCD2 domain-containing protein: PF3D7_0716200 (pdcd2 domain-containing protein, putative)
- PfTKL-5: PF3D7_0623800 (tyrosine kinase-like protein, putative)
- Serine protease: PF3D7_0807700 (serine protease DegP)
- SHIP: PF3D7_0705500 (inositol-phosphate phosphatase, putative)
- Syntaxin binding protein: PF3D7_0613700 (syntaxin binding protein, putative)
- TIEG1: PF3D7_1209300 (telomere repeat-binding zinc finger protein, putative)
- TSN nuclease: PF3D7_0323500 (survival motor neuron-like protein)
- TSN nuclease: PF3D7_1136300 (tudor staphylococcal nuclease)
- VDAC: PF3D7_1432100 (voltage-dependent anion-selective channel protein, putative)

Category: Biochemistry > Post-translational - Other protein modifications
